DTTP biosynthesis in Mycobacterium leprae (strain Br4923)

Class: Pyrimidine metabolism

Member: Flavin-dependent thymidylate synthase, gene thyX (MLBr01514), UniProt B8ZRR4, EC 2.1.1.148
  dUMP + (6R)-5,10-methylene-5,6,7,8-tetrahydrofolate + NADPH + H(+) = dTMP + (6S)-5,6,7,8-tetrahydrofolate + NADP(+) [RHEA:29043]
  Cofactors: FAD
  Function: Catalyzes the reductive methylation of 2'-deoxyuridine-5'-monophosphate (dUMP) to 2'-deoxythymidine-5'-monophosphate (dTMP) while utilizing 5,10-methylenetetrahydrofolate (mTHF) as the methyl donor, and NADPH and FADH(2) as the reductant.
  Evidence for the pathway: by sequence model
